pcare1 (ZFIN:ZDB-GENE-101104-10)
Organism: Danio rerio
Type: Gene Ontology causal activity model

Annotated activities:
- pcare1 acts causally upstream of or within detection of light stimulus involved in visual perception [PMID 20398886]
- pcare1 acts causally upstream of or within convergent extension [PMID 27029556]
- pcare1 acts causally upstream of or within photoreceptor cell development [PMID 29946172]
- pcare1 acts causally upstream of or within cerebellum development [PMID 27029556]
- pcare1 acts causally upstream of or within retina development in camera-type eye [PMID 27029556]